Protoporphyrin-IX biosynthesis in Acidithiobacillus ferrooxidans (strain ATCC 53993 / BNL-5-31) (Leptospirillum ferrooxidans (ATCC 53993))

Class: Porphyrin-containing compound metabolism

Sub-pathway: 5-aminolevulinate from L-glutamyl-tRNA(Glu)
Step 2 of 2: Glutamate-1-semialdehyde 2,1-aminomutase, gene hemL (Lferr_2901), UniProt B5ERN9, EC 5.4.3.8
  (S)-4-amino-5-oxopentanoate = 5-aminolevulinate [RHEA:14265]
  Cofactors: pyridoxal 5'-phosphate
  Location: Cytoplasm
  Evidence for the pathway: by sequence model

Sub-pathway: coproporphyrinogen-III from 5-aminolevulinate
Step 2 of 4: Porphobilinogen deaminase, gene hemC (Lferr_2898), UniProt B5ERN6, EC 2.5.1.61
  4 porphobilinogen + H2O = hydroxymethylbilane + 4 NH4(+) [RHEA:13185]
  Cofactors: dipyrromethane
  Evidence for the pathway: by sequence model
